Candidate Homo sapiens genes, from OCR of the figure and alias matching: MFN1, MFN2, VPS35, OPA1

Caption: Summary of the putative mechanisms of mutations in the LRRK2 ROCO domain. Data indicate that mutations in the LRRK2 ROC domain through the alteration of kinase and/or GTPase activity can affect mitochondrial function, the ubiquitin-proteasome system, the autophagy-lysosomal pathway, and the trafficking of vesicles and proteins
Paper: LRRK 2 gene mutations in the pathophysiology of the ROCO domain and therapeutic targets for Parkinson’s disease: a review. Meng-Ling Chen, et al. J Biomed Sci. 2018;25:52. PMC6000924, Fig. 2
Pathway figure: Summary of the putative mechanisms of mutations in the LRRK2 ROCO domain
